Text mining of the figure suggests these Homo sapiens genes: A2M, SORL1, SNCA, LPL, APOE, APP, MME, IDE, C9, NCSTN, TNF, CASP3, NTS, GSK3B, MAPT, CASP7

Caption: Common polymorphisms in the genes associated with Alzheimer’s Disease (AD). The pathway diagram is from KEGG (http://www.genome.jp/kegg/). Three common mutations (SORL1, LRP, APOE) interact with each other and with APP. The outcome of such interactions in the genomic background of a single individual is difficult to predict.
Paper: Computational Challenges of Personal Genomics. Hamid Bolouri. Curr Genomics. 2008 Apr;9(2):80-87. PMC2674807, F2
Pathway figure: Common polymorphisms in the genes associated with Alzheimer’s Disease (AD)
